ZNRF3
Organism: Homo sapiens
Protein name: E3 ubiquitin-protein ligase ZNRF3

Ligands in cell-cell communication lists:
- RSPO1 (R-spondin-1): listed by Baccin 2019 (via LIANA), CellCall (via LIANA), CellTalkDB, Cellinker (via LIANA), ConnectomeDB2025, EMBRACE (via LIANA), LIANA consensus, LRdb, OmniPath ligrecextra, Ramilowski 2015, connectomeDB2020, iTALK; secreted ligand; inferred from the human pair; literature supported; inhibition; PMID 24349440, 22575959, 24050775, 29752411, 25504990, 23151663, 29405118, 24165923
- RSPO2 (R-spondin-2): listed by CellCall (via LIANA), CellTalkDB, Cellinker (via LIANA), ConnectomeDB2025, LIANA consensus, connectomeDB2020; secreted ligand; PMID 26123262, 29769720
- RSPO3 (R-spondin-3): listed by CellCall (via LIANA), Cellinker (via LIANA), LIANA consensus
- RSPO4 (R-spondin-4): listed by CellCall (via LIANA), Cellinker (via LIANA), LIANA consensus